Glycogen biosynthesis in Synechococcus sp. (strain JA-2-3B'a(2-13)) (Cyanobacteria bacterium Yellowstone B-Prime)

Class: Glycan biosynthesis

Member: Glycogen synthase 1, gene glgA1 (CYB_0646), UniProt Q2JNM6, EC 2.4.1.21
  [(1->4)-alpha-D-glucosyl](n) + ADP-alpha-D-glucose = [(1->4)-alpha-D-glucosyl](n+1) + ADP + H(+) [RHEA:18189]
  Evidence for the pathway: by sequence model
Member: Glycogen synthase 2, gene glgA2 (CYB_1734), UniProt Q2JKU0, EC 2.4.1.21
  [(1->4)-alpha-D-glucosyl](n) + ADP-alpha-D-glucose = [(1->4)-alpha-D-glucosyl](n+1) + ADP + H(+) [RHEA:18189]
  Function: Synthesizes alpha-1,4-glucan chains using ADP-glucose.
  Evidence for the pathway: by sequence model
Member: 1,4-alpha-glucan branching enzyme GlgB, gene glgB (CYB_1978), UniProt Q2JK68, EC 2.4.1.18
  Transfers a segment of a (1->4)-alpha-D-glucan chain to a primary hydroxy group in a similar glucan chain.
  Evidence for the pathway: by sequence model
